Organism: Homo sapiens

Complexes listed under this subunit:
- [this subunit] x30 [PDB; PDB:8teq, PDB:8ter]

Subunit: TFG